Berzins2022 - Crypthecodinium cohnii medium scale model (BioModels MODEL2112300001): Lysine degradation
Organism: Crypthecodinium cohnii
4 reactions.

reaction | equation | compartment | EC | gene rule | PMID
N6-(L-1,3-Dicarboxypropyl)-L-lysine:NADP+ oxidoreductase (L-lysine-forming) | H2O + NADP+ + N6-(L-1,3-Dicarboxypropyl)-L-lysine <-> NADPH + 2-Oxoglutarate + L-Lysine + H+ | cytoplasm | 1.5.1.8 | - | -
2 aminoadipate transaminase | 2-Oxoglutarate + L-2-Aminoadipate <-> L-Glutamate + 2-Oxoadipate | cytoplasm | 2.6.1.39 | - | -
N6-(L-1,3-Dicarboxypropyl)-L-lysine:NAD+ oxidoreductase; | H2O + NAD+ + N6-(L-1,3-Dicarboxypropyl)-L-lysine <-> NADH + L-Glutamate + H+ + L-2-Aminoadipate 6-semialdehyde | cytoplasm | 1.5.1.9 | - | -
L-2-aminoadipate-6-semialdehyde:NAD+ 6-oxidoreductase | H2O + NAD+ + L-2-Aminoadipate 6-semialdehyde <-> NADH + H+ + L-2-Aminoadipate | cytoplasm | 1.2.1.31 | - | -